Immunotherapy in Breast Cancer: When, How, and What Challenges?
Immunotherapy in Breast Cancer: When, How, and What Challenges?. Beatriz Henriques, et al. Biomedicines. 2021 Nov;9(11):1687. PMC8616011, F3

Intrinsic mechanisms of tumor resistance to immunotherapy: (A1) The tumor cells have the ability to not respond to immunotherapy by the development of different mechanisms that have been described in different studies. One of the mechanisms that can lead to the resistance are the alterations of some signaling pathways in tumor cells that can cause the reduction or loss of antigens expression, preventing immune cell infiltration or function. The WNT signaling is one of these pathways that can be aberrantly activated in a variety of tumors and act in the tumor cell genesis, proliferation, invasiveness, metastatic and immune microenvironment regulation. In some studies, it was demonstrated that the WNT signaling can control the expression of PD-L1 and CTLA-4 and can reduce the expression of chemokine that attracts CD103+ DC (CCL4), decreasing the DC migration into the TME and contributing to the inhibition of activation and cytotoxic effects of T cells; The PI3K pathway is one of the responsible pathways that contributes to the development and growth of tumors and alterations in their intermediaries, like tumor suppressor protein phosphatase and tensin homolog (PTEN) loss can cause the release of anti-inflammatory cytokines, such as C-C Motif Chemokine Ligand 2 (CCL2) and VEGF that reduce the infiltration of CTL cells in tumors, decrease IFN-γ and granzyme B expression; MAPK signaling is very involved in the tumors development, wherein alterations in this pathway can suppress the expression of MHC-I and MHC-II and the induction of the expression of VEGF and a variety of inhibitory cytokines, such as the interleukin (IL)-8 proteins that inhibit T cell function and recruitment. (A2) The mutational load that tumors present can influence the expression of neoantigens and the tumors with low levels of TMB are considered less immunogenic, since they present low expression of neoantigens and a low number of TILs in TME, decreasing the immune response against the tumor. In a study with melanoma patients the expression of a group of transcriptomic signatures, referred as innate anti-PD-1 resistance signature (IPRES), by the tumors can regulate different processes, like mesenchymal transformation, angiogenesis, extracellular matrix remodeling and others, leading the tumor to not respond to anti-PD-1 therapy. The IFN- γ pathway is essential for the immune response, since the IFN- γ secreted by the T cells and APC directed for tumor cells contributes to the immune cell activation and regulation of T cell responses, and can also directly induce tumor cell death. The downregulation or mutations in the molecules involved in the IFN-γ signaling pathway, like JAK1/2 mutations by tumor cells, cause the survival of the tumor cells by resisting the antiproliferative effects of IFN-γ can lead to the tumor’s resistance to the antiproliferative effects of IFN-γ to escape the influence of IFN-γ; Tumor cells can realize immune-suppressive cytokines, like the transforming growth factor (TGF)-β, that can stimulate Treg cells, promoting the angiogenesis and immunosuppression of immune response. The CD73 can form adenosine by the dephosphorylation of adenosine monophosphate (AMP) and the adenosine and CD73 can inhibit the proliferation and function of T cells; (A3) the B2M protein is essential to transport MHC class I to the cell surface and mutation in this protein, disrupt the antigen presentation and, consequently, the recognition of CTL fails, which can lead to acquired resistance to immunotherapy. The IDO enzyme liberated by the tumor can reduce the T cell proliferation, inhibiting the activity of T-cell against tumor cells by the degradation of tryptophan into the kynurenine, and kynurenine stimulates the proliferation of Treg cells. The lactate produced by the tumor cells due to metabolic reprogramming can cause the acidification of the TME, affecting the IFN-γ production, NK activation and the amount of MDSC, causing the decrease of the immune response and contributing to the tumor growth. Abbreviations are as follows: T cell Receptor (TCR), Major Histocompability Complex 1 (MHC-I), Major Histocompability Complex 2 (MHC-II), Beta-2-Microglobulin (B2M), Interferon Gamma (IFN-γ), Cytotoxic T-Lymphocyte Associated Protein-4 (CTLA-4), Tumor Microenvironment (TME), Tumor-Associated Macrophages (TAM), Myeloid-Derived Suppressor Cells (MDSC), Regulatory T cells (Treg), Programmed Cell Death Protein-1 (PD-1), Programmed Cell Death Protein Ligand 1 (PD-L1), Antibody Programmed Cell Death Protein-1 (Anti-PD-1), Antibody Programmed Cell Death Protein Ligand 1 (Anti-PD-L1), Phosphatidylinositol-3-kinase (PI3K), Mitogen-Activated Protein Kinase (MAPK), C-C Motif Chemokine Ligand 2 (CCL2), Vascular Endothelial Growth Factor (VEGF), IInterleukin 8 (IL-8), Tumor Mutational Burden (TMB), Innate Anti-PD-1 Resistance Signature (IPRES), Adenosine Monophosphate (AMP), Transforming Growth Factor Gamma (TGF-β), Janus Kinase (JAK).

Possible Homo sapiens genes, matched automatically to the figure's text: CCL2, B2M, TAM
Possible Mus musculus genes, matched automatically to the figure's text: Ccl2, B2m, Tme
